Curated chemical-gene interactions, Comparative Toxicogenomics Database (part 31 of 72)
Organism: Homo sapiens

- [Air Pollutants results in increased abundance of the compound analog] which results in decreased expression of KITLG mRNA (PMID 38156290)
- [Air Pollutants results in increased abundance of the compound] which results in decreased expression of KITLG mRNA (PMID 38156290)
- [Air Pollutants results in increased abundance of the compound] which affects the methylation of KLB gene (PMID 35835166)
- [Vehicle Emissions results in increased abundance of the compound] which results in decreased expression of KLC1 mRNA (PMID 36877189)
- [Air Pollutants results in increased abundance of the compound analog] which results in increased expression of KLC2 mRNA (PMID 38156290)
- [Air Pollutants results in increased abundance of the compound] which results in decreased expression of KLC2 mRNA (PMID 37586242)
- [Air Pollutants results in increased abundance of the compound] which results in increased expression of KLC2 mRNA (PMID 38156290)
- 2-methyl-2H-pyrazole-3-carboxylic acid (2-methyl-4-o-tolylazophenyl)amide inhibits the reaction [the compound results in decreased expression of KLC4 mRNA] (PMID 28655636)
- [Air Pollutants results in increased abundance of the compound] which results in decreased expression of KLF10 mRNA (PMID 37586242)
- [Air Pollutants results in increased abundance of the compound analog] which results in decreased expression of KLF16 mRNA (PMID 38156290)
- [Air Pollutants results in increased abundance of the compound] which results in decreased expression of KLF18 mRNA (PMID 38200189)
- [Air Pollutants results in increased abundance of the compound analog] which results in increased expression of KLF2 mRNA (PMID 38156290)
- [[Vehicle Emissions results in increased abundance of the compound] which co-treated with Allergens] results in increased expression of KLF3 mRNA (PMID 38851342)
- [Air Pollutants results in increased abundance of the compound analog] which results in increased expression of KLF4 mRNA (PMID 38156290)
- [Air Pollutants results in increased abundance of the compound] which results in increased expression of KLF4 mRNA (PMID 38156290)
- [[Gasoline co-treated with isobutyl alcohol] results in increased abundance of [the compound co-treated with Polycyclic Aromatic Hydrocarbons]] which results in decreased expression of KLF6 mRNA (PMID 29432896)
- [Air Pollutants results in increased abundance of the compound analog] which results in decreased expression of KLF9 mRNA (PMID 38156290)
- [Air Pollutants results in increased abundance of the compound] which results in decreased expression of KLF9 mRNA (PMID 38156290)
- [[Gasoline co-treated with 1-Butanol] results in increased abundance of [the compound co-treated with Polycyclic Aromatic Hydrocarbons]] which results in decreased expression of KLF9 mRNA (PMID 29432896)
- [Air Pollutants results in increased abundance of the compound] which results in decreased expression of KLHDC2 mRNA (PMID 37586242)
- [Air Pollutants results in increased abundance of the compound] which results in decreased expression of KLHDC8B mRNA (PMID 37586242, 38156290)
- [Air Pollutants results in increased abundance of the compound analog] which results in decreased expression of KLHL13 mRNA (PMID 38156290)
- [Air Pollutants results in increased abundance of the compound] which results in decreased expression of KLHL13 mRNA (PMID 37586242, 38156290)
- [Air Pollutants results in increased abundance of the compound] which results in decreased expression of KLHL15 mRNA (PMID 37586242)
- [Air Pollutants results in increased abundance of the compound] which results in decreased expression of KLHL2 mRNA (PMID 37586242)
- [Air Pollutants results in increased abundance of the compound] which results in decreased expression of KLHL21 mRNA (PMID 37586242)
- [[Gasoline co-treated with 1-Butanol] results in increased abundance of [the compound co-treated with Polycyclic Aromatic Hydrocarbons]] which results in increased expression of KLHL21 mRNA (PMID 29432896)
- [Air Pollutants results in increased abundance of the compound analog] which results in decreased expression of KLHL25 mRNA (PMID 38156290)
- [Air Pollutants results in increased abundance of the compound analog] which results in decreased expression of KLHL29 mRNA (PMID 38156290)
- [Air Pollutants results in increased abundance of the compound analog] which results in increased expression of KLHL3 mRNA (PMID 38156290)
- [Air Pollutants results in increased abundance of the compound] which results in increased expression of KLHL3 mRNA (PMID 38156290)
- [Air Pollutants results in increased abundance of the compound] which results in decreased expression of KLHL4 mRNA (PMID 38156290)
- [Air Pollutants results in increased abundance of the compound] which results in decreased expression of KLHL40 mRNA (PMID 38200189)
- [Air Pollutants results in increased abundance of the compound] which results in decreased expression of KLHL7 mRNA (PMID 37586242)
- [Air Pollutants results in increased abundance of the compound] which results in decreased expression of KLHL8 mRNA (PMID 37586242)
- [Air Pollutants results in increased abundance of the compound analog] which results in decreased expression of KLRC2 mRNA (PMID 38156290)
- [Air Pollutants results in increased abundance of the compound] which results in decreased expression of KLRC2 mRNA (PMID 38156290)
- [Air Pollutants results in increased abundance of the compound analog] which results in decreased expression of KLRK1-AS1 mRNA (PMID 38156290)
- [Air Pollutants results in increased abundance of the compound] which results in decreased expression of KLRK1-AS1 mRNA (PMID 38156290)
- Acetylcysteine inhibits the reaction [[Vehicle Emissions results in increased abundance of the compound] which results in increased expression of KMT2A protein] (PMID 31551408)
- [Vehicle Emissions results in increased abundance of the compound] which results in increased expression of KMT2A protein (PMID 31551408)
- [Air Pollutants results in increased abundance of the compound] which results in increased expression of KMT2B mRNA (PMID 37586242)
- [Air Pollutants results in increased abundance of the compound] which results in increased expression of KMT2D mRNA (PMID 37586242)
- [Air Pollutants results in increased abundance of the compound] which results in decreased expression of KMT2E mRNA (PMID 37586242)
- [Air Pollutants results in increased abundance of the compound analog] which results in decreased expression of KMT5C mRNA (PMID 38156290)
- [Air Pollutants results in increased abundance of the compound] which results in increased expression of KMT5C mRNA (PMID 37586242)
- [Air Pollutants results in increased abundance of the compound] which affects the methylation of KNDC1 gene (PMID 30055357)
- [Air Pollutants results in increased abundance of the compound] which results in decreased expression of KNL1 mRNA (PMID 38156290)
- [[Gasoline co-treated with isobutyl alcohol] results in increased abundance of [the compound co-treated with Polycyclic Aromatic Hydrocarbons]] which results in decreased expression of KNTC1 mRNA (PMID 29432896)
- [Air Pollutants results in increased abundance of the compound] which results in decreased expression of KPNA2 mRNA (PMID 37586242, 38156290)
- [Air Pollutants results in increased abundance of the compound] which results in decreased expression of KPNA3 mRNA (PMID 37586242)
- [Air Pollutants results in increased abundance of the compound] which results in decreased expression of KPNB1 mRNA (PMID 37586242)
- [Vehicle Emissions results in increased abundance of the compound] which results in increased expression of KPNB1 mRNA (PMID 36877189)
- [[Gasoline co-treated with isobutyl alcohol] results in increased abundance of [the compound co-treated with Polycyclic Aromatic Hydrocarbons]] which results in decreased expression of KRABD3 mRNA (PMID 29432896)
- [Air Pollutants results in increased abundance of the compound] which results in decreased expression of KRCC1 mRNA (PMID 37586242)
- [Air Pollutants results in increased abundance of the compound] which results in increased expression of KRCC1 mRNA (PMID 38156290)
- [Air Pollutants results in increased abundance of the compound] which results in increased expression of KREMEN1 mRNA (PMID 37586242)
- [Air Pollutants results in increased abundance of the compound] which results in decreased expression of KREMEN2 mRNA (PMID 38156290)
- [Air Pollutants results in increased abundance of the compound] which results in decreased expression of KRIT1 mRNA (PMID 37586242)
- [Air Pollutants results in increased abundance of the compound] which results in increased expression of KRT1 mRNA (PMID 38200189)
- [Air Pollutants results in increased abundance of the compound] which results in decreased expression of KRT10 mRNA (PMID 37586242)
- [Air Pollutants results in increased abundance of the compound] which results in decreased expression of KRT10-AS1 mRNA (PMID 37586242)
- [Air Pollutants results in increased abundance of the compound analog] which results in decreased expression of KRT14 mRNA (PMID 38156290)
- [Air Pollutants results in increased abundance of the compound] which results in decreased expression of KRT14 mRNA (PMID 38156290)
- [Air Pollutants results in increased abundance of the compound analog] which results in decreased expression of KRT15 mRNA (PMID 38156290)
- [Air Pollutants results in increased abundance of the compound] which results in decreased expression of KRT15 mRNA (PMID 38156290)
- [Air Pollutants results in increased abundance of the compound] which results in decreased expression of KRT16 mRNA (PMID 38156290)
- [[Gasoline co-treated with 1-Butanol] results in increased abundance of [the compound co-treated with Polycyclic Aromatic Hydrocarbons]] which results in increased expression of KRT16 mRNA (PMID 29432896)
- [[Gasoline co-treated with Ethanol] results in increased abundance of [the compound co-treated with Polycyclic Aromatic Hydrocarbons]] which results in increased expression of KRT16 mRNA (PMID 29432896)
- [[Gasoline co-treated with isobutyl alcohol] results in increased abundance of [the compound co-treated with Polycyclic Aromatic Hydrocarbons]] which results in increased expression of KRT16 mRNA (PMID 29432896)
- [Gasoline results in increased abundance of [the compound co-treated with Polycyclic Aromatic Hydrocarbons]] which results in increased expression of KRT16 mRNA (PMID 29432896)
- [[Gasoline co-treated with 1-Butanol] results in increased abundance of [the compound co-treated with Polycyclic Aromatic Hydrocarbons]] which results in increased expression of KRT17P3 mRNA (PMID 29432896)
- [[Gasoline co-treated with Ethanol] results in increased abundance of [the compound co-treated with Polycyclic Aromatic Hydrocarbons]] which results in increased expression of KRT17P3 mRNA (PMID 29432896)
- [[Gasoline co-treated with isobutyl alcohol] results in increased abundance of [the compound co-treated with Polycyclic Aromatic Hydrocarbons]] which results in increased expression of KRT17P3 mRNA (PMID 29432896)
- [Gasoline results in increased abundance of [the compound co-treated with Polycyclic Aromatic Hydrocarbons]] which results in increased expression of KRT17P3 mRNA (PMID 29432896)
- [[Gasoline co-treated with isobutyl alcohol] results in increased abundance of [the compound co-treated with Polycyclic Aromatic Hydrocarbons]] which results in decreased expression of KRT18P31 mRNA (PMID 29432896)
- [Gasoline results in increased abundance of [the compound co-treated with Polycyclic Aromatic Hydrocarbons]] which results in decreased expression of KRT18P31 mRNA (PMID 29432896)
- [Air Pollutants results in increased abundance of the compound analog] which results in decreased expression of KRT19 mRNA (PMID 38156290)
- [Air Pollutants results in increased abundance of the compound] which results in decreased expression of KRT19 mRNA (PMID 38156290)
- [[Gasoline co-treated with 1-Butanol] results in increased abundance of [the compound co-treated with Polycyclic Aromatic Hydrocarbons]] which results in increased expression of KRT19 mRNA (PMID 29432896)
- [[Gasoline co-treated with Ethanol] results in increased abundance of [the compound co-treated with Polycyclic Aromatic Hydrocarbons]] which results in increased expression of KRT19 mRNA (PMID 29432896)
- [Gasoline results in increased abundance of [the compound co-treated with Polycyclic Aromatic Hydrocarbons]] which results in increased expression of KRT19 mRNA (PMID 29432896)
- [Air Pollutants results in increased abundance of the compound analog] which results in increased expression of KRT23 mRNA (PMID 38156290)
- [Air Pollutants results in increased abundance of the compound] which results in increased expression of KRT23 mRNA (PMID 37586242, 38156290)
- [[Gasoline co-treated with 1-Butanol] results in increased abundance of [the compound co-treated with Polycyclic Aromatic Hydrocarbons]] which results in increased expression of KRT23 mRNA (PMID 29432896)
- [[Gasoline co-treated with Ethanol] results in increased abundance of [the compound co-treated with Polycyclic Aromatic Hydrocarbons]] which results in increased expression of KRT23 mRNA (PMID 29432896)
- [Gasoline results in increased abundance of [the compound co-treated with Polycyclic Aromatic Hydrocarbons]] which results in increased expression of KRT23 mRNA (PMID 29432896)
- [Air Pollutants results in increased abundance of the compound] which results in decreased expression of KRT26 mRNA (PMID 38200189)
- [Air Pollutants results in increased abundance of the compound] which results in increased expression of KRT3 mRNA (PMID 37586242)
- [Air Pollutants results in increased abundance of the compound analog] which results in decreased expression of KRT5 mRNA (PMID 38156290)
- [Air Pollutants results in increased abundance of the compound] which results in decreased expression of KRT5 mRNA (PMID 38156290)
- [[Gasoline co-treated with 1-Butanol] results in increased abundance of [the compound co-treated with Polycyclic Aromatic Hydrocarbons]] which results in increased expression of KRT5 mRNA (PMID 29432896)
- [[Gasoline co-treated with Ethanol] results in increased abundance of [the compound co-treated with Polycyclic Aromatic Hydrocarbons]] which results in increased expression of KRT5 mRNA (PMID 29432896)
- [[Gasoline co-treated with isobutyl alcohol] results in increased abundance of [the compound co-treated with Polycyclic Aromatic Hydrocarbons]] which results in increased expression of KRT5 mRNA (PMID 29432896)
- [Gasoline results in increased abundance of [the compound co-treated with Polycyclic Aromatic Hydrocarbons]] which results in increased expression of KRT5 mRNA (PMID 29432896)
- [Air Pollutants results in increased abundance of the compound] which results in decreased expression of KRT6A mRNA (PMID 38156290)
- [Air Pollutants results in increased abundance of the compound analog] which results in increased expression of KRT6B mRNA (PMID 38156290)
- [Air Pollutants results in increased abundance of the compound] which results in increased expression of KRT6B mRNA (PMID 38156290)
- [[Gasoline co-treated with 1-Butanol] results in increased abundance of [the compound co-treated with Polycyclic Aromatic Hydrocarbons]] which results in increased expression of KRT6B mRNA (PMID 29432896)
- [[Gasoline co-treated with Ethanol] results in increased abundance of [the compound co-treated with Polycyclic Aromatic Hydrocarbons]] which results in increased expression of KRT6B mRNA (PMID 29432896)
- [[Gasoline co-treated with isobutyl alcohol] results in increased abundance of [the compound co-treated with Polycyclic Aromatic Hydrocarbons]] which results in increased expression of KRT6B mRNA (PMID 29432896)
- [Gasoline results in increased abundance of [the compound co-treated with Polycyclic Aromatic Hydrocarbons]] which results in increased expression of KRT6B mRNA (PMID 29432896)
- [Vehicle Emissions results in increased abundance of the compound] which results in increased expression of KRT6B mRNA (PMID 38156290)
- [[Gasoline co-treated with 1-Butanol] results in increased abundance of [the compound co-treated with Polycyclic Aromatic Hydrocarbons]] which results in increased expression of KRT6C mRNA (PMID 29432896)
- [[Gasoline co-treated with Ethanol] results in increased abundance of [the compound co-treated with Polycyclic Aromatic Hydrocarbons]] which results in increased expression of KRT6C mRNA (PMID 29432896)
- [[Gasoline co-treated with isobutyl alcohol] results in increased abundance of [the compound co-treated with Polycyclic Aromatic Hydrocarbons]] which results in increased expression of KRT6C mRNA (PMID 29432896)
- [Gasoline results in increased abundance of [the compound co-treated with Polycyclic Aromatic Hydrocarbons]] which results in increased expression of KRT6C mRNA (PMID 29432896)
- [Air Pollutants results in increased abundance of the compound analog] which results in decreased expression of KRT7 mRNA (PMID 38156290)
- [Air Pollutants results in increased abundance of the compound] which results in decreased expression of KRT7 mRNA (PMID 38156290)
- [Air Pollutants results in increased abundance of the compound] which results in increased expression of KRT79 mRNA (PMID 37586242)
- 2-methyl-2H-pyrazole-3-carboxylic acid (2-methyl-4-o-tolylazophenyl)amide inhibits the reaction [the compound results in decreased expression of KRT8 mRNA] (PMID 28655636)
- [Air Pollutants results in increased abundance of the compound analog] which results in decreased expression of KRT8 mRNA (PMID 38156290)
- [Air Pollutants results in increased abundance of the compound] which results in decreased expression of KRT8 mRNA (PMID 38156290)
- [Air Pollutants results in increased abundance of the compound] which results in increased expression of KRT8 mRNA (PMID 37586242)
- [[Gasoline co-treated with Ethanol] results in increased abundance of [the compound co-treated with Polycyclic Aromatic Hydrocarbons]] which results in decreased expression of KRT80 mRNA (PMID 29432896)
- [Gasoline results in increased abundance of [the compound co-treated with Polycyclic Aromatic Hydrocarbons]] which results in decreased expression of KRT80 mRNA (PMID 29432896)
- [Vehicle Emissions results in increased abundance of the compound] which results in increased expression of KRT80 mRNA (PMID 36877189)
- [Air Pollutants results in increased abundance of the compound analog] which results in decreased expression of KRT81 mRNA (PMID 38156290)
- [Air Pollutants results in increased abundance of the compound] which results in decreased expression of KRT81 mRNA (PMID 38156290)
- [Air Pollutants results in increased abundance of the compound analog] which results in decreased expression of KRT86 mRNA (PMID 38156290)
- [Air Pollutants results in increased abundance of the compound] which results in decreased expression of KRTAP1-5 mRNA (PMID 37586242)
- [[Gasoline co-treated with 1-Butanol] results in increased abundance of [the compound co-treated with Polycyclic Aromatic Hydrocarbons]] which results in decreased expression of KRTCAP2 mRNA (PMID 29432896)
- [[Gasoline co-treated with isobutyl alcohol] results in increased abundance of [the compound co-treated with Polycyclic Aromatic Hydrocarbons]] which results in decreased expression of KRTCAP2 mRNA (PMID 29432896)
- [Gasoline results in increased abundance of [the compound co-treated with Polycyclic Aromatic Hydrocarbons]] which results in decreased expression of KRTCAP2 mRNA (PMID 29432896)
- [[Gasoline co-treated with Ethanol] results in increased abundance of [the compound co-treated with Polycyclic Aromatic Hydrocarbons]] which results in increased expression of KRTCAP3 mRNA (PMID 29432896)
- [Air Pollutants results in increased abundance of the compound] which results in decreased expression of KTN1 mRNA (PMID 37586242)
- [Vehicle Emissions results in increased abundance of the compound] which results in increased expression of KTN1 mRNA (PMID 36877189)
- [Vehicle Emissions results in increased abundance of the compound] which results in decreased expression of KXD1 mRNA (PMID 36877189)
- [Air Pollutants results in increased abundance of the compound] which results in decreased expression of KYAT1 mRNA (PMID 38156290)
- [Air Pollutants results in increased abundance of the compound analog] which results in increased expression of KYNU mRNA (PMID 38156290)
- [Air Pollutants results in increased abundance of the compound] which results in increased expression of KYNU mRNA (PMID 38156290)
- [Air Pollutants results in increased abundance of the compound] which results in decreased expression of L3MBTL3 mRNA (PMID 37586242)
- [Air Pollutants results in increased abundance of the compound] which results in decreased expression of L3MBTL4-AS1 mRNA (PMID 38200189)
- [Air Pollutants results in increased abundance of the compound] which results in increased expression of LACC1 mRNA (PMID 38156290)
- [Air Pollutants results in increased abundance of the compound] which results in decreased expression of LACTB mRNA (PMID 37586242)
- [[Gasoline co-treated with Ethanol] results in increased abundance of [the compound co-treated with Polycyclic Aromatic Hydrocarbons]] which results in decreased expression of LACTB mRNA (PMID 29432896)
- [Gasoline results in increased abundance of [the compound co-treated with Polycyclic Aromatic Hydrocarbons]] which results in decreased expression of LACTB mRNA (PMID 29432896)
- [Air Pollutants results in increased abundance of the compound] which results in decreased expression of LACTB2 mRNA (PMID 37586242)
- [Air Pollutants results in increased abundance of the compound] which results in decreased expression of LAD1 mRNA (PMID 38156290)
- [Air Pollutants results in increased abundance of the compound] which results in increased expression of LAD1 mRNA (PMID 37586242)
- [[Gasoline co-treated with 1-Butanol] results in increased abundance of [the compound co-treated with Polycyclic Aromatic Hydrocarbons]] which results in increased expression of LAD1 mRNA (PMID 29432896)
- [Air Pollutants results in increased abundance of the compound] which results in increased expression of LAIR1 mRNA (PMID 37586242)
- [Air Pollutants results in increased abundance of the compound] which results in increased expression of LAMA1 mRNA (PMID 38156290)
- [Air Pollutants results in increased abundance of the compound analog] which results in increased expression of LAMA3 mRNA (PMID 38156290)
- [[Gasoline co-treated with 1-Butanol] results in increased abundance of [the compound co-treated with Polycyclic Aromatic Hydrocarbons]] which results in increased expression of LAMA3 mRNA (PMID 29432896)
- [Air Pollutants results in increased abundance of the compound analog] which results in decreased expression of LAMA5 mRNA (PMID 38156290)
- [Air Pollutants results in increased abundance of the compound] which results in decreased expression of LAMA5 mRNA (PMID 38156290)
- oxidized-L-alpha-1-palmitoyl-2-arachidonoyl-sn-glycero-3-phosphorylcholine promotes the reaction [the compound affects the expression of LAMA5 mRNA] (PMID 17655762)
- the compound promotes the reaction [oxidized-L-alpha-1-palmitoyl-2-arachidonoyl-sn-glycero-3-phosphorylcholine affects the expression of LAMA5 mRNA] (PMID 17655762)
- [Vehicle Emissions results in increased abundance of the compound] which results in increased expression of LAMB1 mRNA (PMID 36877189)
- [Air Pollutants results in increased abundance of the compound analog] which results in increased expression of LAMB3 mRNA (PMID 38156290)
- [Air Pollutants results in increased abundance of the compound] which results in increased expression of LAMB3 mRNA (PMID 38156290)
- [[Gasoline co-treated with 1-Butanol] results in increased abundance of [the compound co-treated with Polycyclic Aromatic Hydrocarbons]] which results in increased expression of LAMB3 mRNA (PMID 29432896)
- [[Gasoline co-treated with Ethanol] results in increased abundance of [the compound co-treated with Polycyclic Aromatic Hydrocarbons]] which results in increased expression of LAMB3 mRNA (PMID 29432896)
- [Gasoline results in increased abundance of [the compound co-treated with Polycyclic Aromatic Hydrocarbons]] which results in increased expression of LAMB3 mRNA (PMID 29432896)
- [Air Pollutants results in increased abundance of the compound analog] which results in increased expression of LAMC2 mRNA (PMID 38156290)
- [Air Pollutants results in increased abundance of the compound] which results in increased expression of LAMC2 mRNA (PMID 38156290)
- [[Gasoline co-treated with 1-Butanol] results in increased abundance of [the compound co-treated with Polycyclic Aromatic Hydrocarbons]] which results in increased expression of LAMC2 mRNA (PMID 29432896)
- [Air Pollutants results in increased abundance of the compound] which results in decreased expression of LAMP2 mRNA (PMID 37586242)
- [[Gasoline co-treated with Ethanol] results in increased abundance of [the compound co-treated with Polycyclic Aromatic Hydrocarbons]] which results in decreased expression of LAMP2 mRNA (PMID 29432896)
- [Air Pollutants results in increased abundance of the compound analog] which results in increased expression of LAMP3 mRNA (PMID 38156290)
- [Air Pollutants results in increased abundance of the compound] which results in increased expression of LAMP3 mRNA (PMID 38156290)
- [Air Pollutants results in increased abundance of the compound] which results in decreased expression of LAMTOR1 mRNA (PMID 37586242)
- [Air Pollutants results in increased abundance of the compound] which results in decreased expression of LAMTOR3 mRNA (PMID 37586242)
- [Air Pollutants results in increased abundance of the compound] which results in decreased expression of LAMTOR4 mRNA (PMID 38156290)
- [[Gasoline co-treated with isobutyl alcohol] results in increased abundance of [the compound co-treated with Polycyclic Aromatic Hydrocarbons]] which results in decreased expression of LAMTOR4 mRNA (PMID 29432896)
- [Vehicle Emissions results in increased abundance of the compound] which results in decreased expression of LAMTOR4 mRNA (PMID 36877189)
- [Air Pollutants results in increased abundance of the compound] which results in decreased expression of LAMTOR5 mRNA (PMID 37586242)
- [Vehicle Emissions results in increased abundance of the compound] which results in decreased expression of LAP3 mRNA (PMID 36877189)
- [Air Pollutants results in increased abundance of the compound] which results in decreased expression of LAPTM4A mRNA (PMID 37586242)
- [Air Pollutants results in increased abundance of the compound] which results in increased expression of LARP1B mRNA (PMID 38156290)
- [Vehicle Emissions results in increased abundance of the compound] which results in increased expression of LARP4 mRNA (PMID 36877189)
- [Air Pollutants results in increased abundance of the compound analog] which results in increased expression of LARP6 mRNA (PMID 38156290)
- [Air Pollutants results in increased abundance of the compound] which results in decreased expression of LARP6 mRNA (PMID 37586242)
- [Air Pollutants results in increased abundance of the compound] which results in increased expression of LARP6 mRNA (PMID 38156290)
- [Air Pollutants results in increased abundance of the compound analog] which results in increased expression of LARS1 mRNA (PMID 38156290)
- [Air Pollutants results in increased abundance of the compound] which results in increased expression of LARS1 mRNA (PMID 38156290)
- [Vehicle Emissions results in increased abundance of the compound] which results in increased expression of LAS1L mRNA (PMID 36877189)
- 2-methyl-2H-pyrazole-3-carboxylic acid (2-methyl-4-o-tolylazophenyl)amide inhibits the reaction [the compound results in increased expression of LASP1 mRNA] (PMID 28655636)
- [Air Pollutants results in increased abundance of the compound] which results in decreased expression of LAT mRNA (PMID 38156290)
- [Air Pollutants results in increased abundance of the compound] which results in increased expression of LATS1 mRNA (PMID 38156290)
- [Air Pollutants results in increased abundance of the compound analog] which results in decreased expression of LBH mRNA (PMID 38156290)
- [Air Pollutants results in increased abundance of the compound] which results in decreased expression of LBH mRNA (PMID 37586242, 38156290)
- [[Gasoline co-treated with 1-Butanol] results in increased abundance of [the compound co-treated with Polycyclic Aromatic Hydrocarbons]] which results in decreased expression of LBH mRNA (PMID 29432896)
- [[Gasoline co-treated with Ethanol] results in increased abundance of [the compound co-treated with Polycyclic Aromatic Hydrocarbons]] which results in decreased expression of LBH mRNA (PMID 29432896)
- [[Gasoline co-treated with isobutyl alcohol] results in increased abundance of [the compound co-treated with Polycyclic Aromatic Hydrocarbons]] which results in decreased expression of LBH mRNA (PMID 29432896)
- [Vehicle Emissions results in increased abundance of the compound] which results in increased expression of LBH mRNA (PMID 38156290)
- [Air Pollutants results in increased abundance of the compound] which results in decreased expression of LBR mRNA (PMID 37586242)
- [Air Pollutants results in increased abundance of the compound] which results in increased expression of LBX2-AS1 mRNA (PMID 38156290)
- [Air Pollutants results in increased abundance of the compound analog] which results in increased expression of LCA5L mRNA (PMID 38156290)
- [Air Pollutants results in increased abundance of the compound] which results in increased expression of LCA5L mRNA (PMID 38156290)
- [Air Pollutants results in increased abundance of the compound] which results in increased expression of LCAL1 mRNA (PMID 37586242)

Compound: Particulate Matter (MeSH D052638)
